A KEGG ortholog group

## Pathways
FoxO signaling pathway (map04068)
Efferocytosis (map04148)
mTOR signaling pathway (map04150)
PI3K-Akt signaling pathway (map04151)
Parathyroid hormone synthesis, secretion and action (map04928)
Aldosterone-regulated sodium reabsorption (map04960)

## Functional classification
KEGG Orthology (KO) > Brite Hierarchies > Protein families: metabolism > Protein kinases
Enzymes > 2. Transferases > 2.7  Transferring phosphorus-containing groups > 2.7.11  Protein-serine/threonine kinases > 2.7.11.1  non-specific serine/threonine protein kinase
Protein kinases > Serine/threonine kinases: AGC group > SGK family [OT]

Name of this ortholog: serum/glucocorticoid-regulated kinase 1
KEGG ortholog K13302
Symbol: SGK1
EC: 2.7.11.1

## Genes in model organisms
Homo sapiens (human): SGK1
Mus musculus (house mouse): Sgk1
Caenorhabditis elegans (nematode): sgk-1
Rattus norvegicus (rat): Sgk1
Danio rerio (zebrafish): sgk1, sgk2b, si:ch211-195b13.1

## References
Verrey F et al. SGK1: aldosterone-induced relay of Na+ transport regulation in distal kidney nephron cells. Cell Physiol Biochem 13:21-8 (2003) doi:10.1159/000070246
Waldegger S et al. Cloning and characterization of a putative human serine/threonine protein kinase transcriptionally modified during anisotonic and isotonic alterations of cell volume. Proc Natl Acad Sci U S A 94:4440-5 (1997) PMID:9114008
